MNXR113416: L-valine,[reduced NADPH---hemoprotein reductase]:oxygen oxidoreductase (N-hydroxylating)

Reaction: L-valine (MNXM199) + [Reduced NADPH---hemoprotein reductase] (MNXM728239) + O2 (MNXM735438) = N-hydroxy-L-valine (MNXM3069) + [Oxidized NADPH---hemoprotein reductase] (MNXM729103) + H2O (WATER)
Not balanced or not checked.
EC numbers: 1.14.14.38 (valine N-monooxygenase); 1.14.14.39 (isoleucine N-monooxygenase)

The same reaction in each source database:
- KEGG R10031 (L-valine,[reduced NADPH---hemoprotein reductase]:oxygen oxidoreductase (N-hydroxylating)): L-Valine + Oxygen + [Reduced NADPH---hemoprotein reductase] <=> N-Hydroxy-L-valine + [Oxidized NADPH---hemoprotein reductase] + H2O
